Interrelations between autophagy-related signaling and cell growth control in response to stress
Autophagy and chemotherapy resistance: a promising therapeutic target for cancer treatment. X Sui, et al. Cell Death Dis. 2013 Oct;4(10):e838. PMC3824660, F2

Interrelations between autophagy-related signaling and cell growth control in response to stress. Autophagy can be activated in response to multiple stresses during cancer progression, including nutrient deprivation, endoplasmic reticulum stress, hypoxia, glucose/energy depletion, chemotherapy and other diverse stresses. The AMPK/mTOR pathway functions as a central conduit for autophagic signaling pathways to promote cell survival or death

Text mining of the figure suggests these Homo sapiens genes: IRS1, PTEN, PDK1, TSC2, TSC1, RHEB, EIF2A, ATF4, MTOR, BNIP3
